Caption: Mechanisms of neuroprotection via multiple pathways in algae oil treatment. DHA-rich algae oil can modulate the expression levels of proinflammatory cytokines, Cl-caspase-3, and antiapoptosis of RGCs, as well as inducing expression of a neurotrophic factor (CTNF) in the retina via the ERK signaling pathway in the rAION model. In addition, ERK inhibition reduced the expression levels of inflammatory cytokines such as iNOS, TNF-α, and IL-1β in the retina.
Paper: Algae Oil Treatment Protects Retinal Ganglion Cells (RGCs) via ERK Signaling Pathway in Experimental Optic Nerve Ischemia. Tzu-Lun Huang, et al. Mar Drugs. 2020 Feb;18(2):83. PMC7074556, F7
Pathway figure: Neuroprotection via multiple pathways in algae oil treatment
